Caption: Flow-mediated dilation involves the activation of extracellular structures, which stimulate the F-actin network and membrane-anchored complexes. Transmission of the signal to eNOS through activation of Akt and HSPs requires the presence of dystrophin and vimentin. Nevertheless their precise role remains to be elucidated.High flow-induced remodeling is made of a diameter increase involving a pathway shown with green arrows and of an arterial wall hypertrophy (red arrows). The increase in diameter requires the production of both NO and ROS followed by the activation of MMPs. Arterial wall hypertrophy results of the activation of RhoA and MAP kinases.CAV1: caveolin-1, eNOS: endothelial NO-synthase, MMPs: metalloproteases, FAK: focal adhesion kinase; HSPs: heat shock proteins; ECM: extracellular matrix; AT1/2R: angiotensin II type 1 or 2 receptor.
Paper: Role of the cytoskeleton in flow (shear stress)-induced dilation and remodeling in resistance arteries. Laurent Loufrani, et al. Med Biol Eng Comput. ;46(5):451-460. PMC2566739, Figure 2
Pathway figure: Role of the cytoskeleton in flow (shear stress)-induced dilation and remodeling in resistance arteries
